Organism: Rickettsia conorii (strain ATCC VR-613 / Malish 7)

Sub-pathway: CoA from (R)-pantothenate
Step 5 of 5: Dephospho-CoA kinase, gene coaE (RC1111), UniProt Q92GL2, EC 2.7.1.24
  3'-dephospho-CoA + ATP = ADP + CoA + H(+) [RHEA:18245]
  Location: Cytoplasm
  Function: Catalyzes the phosphorylation of the 3'-hydroxyl group of dephosphocoenzyme A to form coenzyme A.
  Evidence for the pathway: by sequence model

Pathway: coenzyme A biosynthesis (cofactor biosynthesis) in Rickettsia conorii (strain ATCC VR-613 / Malish 7).
